ModelSEED biochemistry: EC 3.5.99

30 reactions.

L-2-Amino-6-oxopimelate => H2O + H+ + tetrahydrodipicolinate
  R04336, rxn03012; EC 3.5.99.-; KEGG R04336; MetaCyc RXN-4821; Rhea 24797, 24798, 24799, 24800
H2O + H+ + 2,4-Dihydroxy-6-(N'-ethyl)amino-1,3,5-triazine <=> Ethylamine + Cyanuric acid
  2,4-Dihydroxy-6-(N'-ethyl)amino-1,3,5-triazine ethylaminohydrolase, rxn03858; EC 3.5.99.-; KEGG R05573; MetaCyc R467-RXN
H2O + H+ + Deisopropylhydroxyatrazine => NH3 + 2,4-Dihydroxy-6-(N'-ethyl)amino-1,3,5-triazine
  Deisopropylhydroxyatrazine aminohydrolase, rxn03859; EC 3.5.99.-; KEGG R05574; MetaCyc R464-RXN
H2O + 2-amino-5-carboxymuconate-6-semialdehyde => NH3 + 2-hydroxy-5-carboxymuconate-6-semialdehyde
  2-amino-5-carboxymuconate 6-semialdehyde deaminase, rxn23409; EC 3.5.99.-; dG'0 -2.7 +/- 0.6 kcal/mol (eQuilibrator); MetaCyc RXN-13135
H2O + Butachlor <=> butoxymethanol + 2-chloro-N-(2,6-diethylphenyl)acetamide
  unnamed reaction, rxn40506; EC 3.5.99.M2; MetaCyc RXN-17541
NH3 + DK-CAI-1 => H2O + H+ + 3-aminotridec-2-en-4-one
  unnamed reaction, rxn40521; EC 3.5.99.-; MetaCyc RXN-16240
H2O + Riboflavin <=> H+ + Ribitol + Lumichrome
  Riboflavin hydrolase, rxn01271; EC 3.5.99.1; KEGG R01732; MetaCyc RIBOFLAVINASE-RXN; Rhea 11408, 11409, 11410, 11411; also called riboflavinase
H2O + Thiamin <=> H+ + Toxopyrimidine + 4-Methyl-5--2-hydroxyethyl-thiazole
  Thiamin hydrolase, rxn01537; EC 3.5.99.2; KEGG R02133; MetaCyc THIAMINASE-RXN; BiGG TMN; Rhea 17509, 17510, 17511, 17512; also called 4-amino-5-aminomethyl-2-methylpyrimidine aminohydrolase; aminopyrimidine aminohydrolase; tenA (gene name); thiaminase
H2O + 4-Amino-5-aminomethyl-2-methylpyrimidine <=> NH3 + Toxopyrimidine
  4-amino-5-aminomethyl-2-methylpyrimidine aminohydrolase, rxn16839; EC 3.5.99.2; dG'0 2.1 +/- 0.5 kcal/mol (eQuilibrator); KEGG R09993; MetaCyc RXN-12613; Rhea 31799, 31800, 31801, 31802; also called aminopyrimidine aminohydrolase; tenA (gene name); thiaminase; thiaminase II
H2O + Thiamin <=> H+ + Toxopyrimidine + 4-Methyl-5--2-hydroxyethyl-thiazole
  Thiamin hydrolase, rxn32104; EC 3.5.99.2; KEGG R02133; MetaCyc THIAMINASE-RXN; BiGG TMN; Rhea 17509, 17510, 17511, 17512; also called 4-amino-5-aminomethyl-2-methylpyrimidine aminohydrolase; aminopyrimidine aminohydrolase; tenA (gene name); thiaminase; obsolete duplicate of rxn01537
H2O + 2-Chloro-4-hydroxy-6-amino-1,3,5-triazine <=> Ammelide
  4-(ethylamino)-2-hydroxy-6-(isopropylamino)-1,3,5-triazine, rxn04775; EC 3.5.99.3; also called ethylaminohydrolase; not balanced as written (MI:Cl:-1|CI:1)
H2O + 2-Chloro-4-hydroxy-6-amino-1,3,5-triazine <=> Cl- + Ammelide
  4-(ethylamino)-2-hydroxy-6-(isopropylamino)-1,3,5-triazine ethylaminohydrolase, rxn07177; EC 3.5.99.3; KEGG R06966
H2O + H+ + Ammelide <=> NH3 + Cyanuric acid
  N-isopropylammelide isopropylaminohydrolase, rxn04776; EC 3.5.99.4; KEGG R06967; MetaCyc RXN-8017
H2O + o-Aminomuconate => NH3 + 4-Oxalocrotonate
  2-aminomuconate aminohydrolase, rxn02743; EC 3.5.99.5; dG'0 -6.6 +/- 0.6 kcal/mol (eQuilibrator); KEGG R03887
H2O + o-Aminomuconate => NH3 + (2Z)-5-oxohex-2-enedioate
  2-aminomuconate aminohydrolase, rxn18182; EC 3.5.99.5; dG'0 -6.6 +/- 0.6 kcal/mol (eQuilibrator); MetaCyc 3.5.99.5-RXN; also called 2-aminomuconate deaminase
H2O + o-Aminomuconate => NH3 + (3E)-2-oxohex-3-enedioate
  unnamed reaction, rxn42805; EC 3.5.99.5; dG'0 -6.6 +/- 0.6 kcal/mol (eQuilibrator); MetaCyc 3.5.99.5-RXN; Rhea 20996, 20997, 20998, 20999
H2O + D-Glucosamine phosphate <=> NH3 + D-fructose-6-phosphate
  D-glucosamine-6-phosphate aminohydrolase (ketol isomerizing), rxn00552; EC 3.5.99.6; dG'0 1.2 +/- 0.0 kcal/mol (openTECR); KEGG R00765; BiGG G6PDA; also called D-Glucosamine-6-phosphate ketol-isomerase(deaminating); D-glucosamine-6-phosphate ketol-isomerase(deaminating); glucosamine-6-P isomerase; glucosamine-6-phosphate deaminase
H2O + D-Glucosamine phosphate <=> NH3 + beta-D-Fructose 6-phosphate
  D-glucosamine-6-phosphate aminohydrolase (ketol isomerizing), rxn15061; EC 3.5.99.6; dG'0 1.2 +/- 0.0 kcal/mol (openTECR); KEGG R00765; MetaCyc GLUCOSAMINE-6-P-DEAMIN-RXN; also called 2-amino-2-deoxy-D-glucose-6-phosphate aminohydrolase (ketol isomerizing); aminodeoxyglucosephosphate isomerase; glucosamine phosphate deaminase; glucosamine-6-phosphate deaminase
H2O + D-Glucosamine phosphate <=> NH3 + D-fructose-6-phosphate
  glucosamine-6-phosphate deaminase, rxn30021; EC 3.5.99.6; dG'0 1.2 +/- 0.0 kcal/mol (openTECR); KEGG R00765; BiGG G6PDA; also called D-Glucosamine-6-phosphate ketol-isomerase(deaminating); D-glucosamine-6-phosphate aminohydrolase (ketol isomerizing); D-glucosamine-6-phosphate ketol-isomerase(deaminating); glucosamine-6-P isomerase; obsolete duplicate of rxn00552
H2O + D-Glucosamine phosphate <=> NH3 + beta-D-Fructose 6-phosphate
  D-glucosamine-6-phosphate aminohydrolase (ketol isomerizing), rxn34560; EC 3.5.99.6; dG'0 1.2 +/- 0.0 kcal/mol (openTECR); KEGG R00765; MetaCyc GLUCOSAMINE-6-P-DEAMIN-RXN; also called 2-amino-2-deoxy-D-glucose-6-phosphate aminohydrolase (ketol isomerizing); aminodeoxyglucosephosphate isomerase; glucosamine phosphate deaminase; glucosamine-6-phosphate deaminase; obsolete duplicate of rxn15061
H2O + alpha-D-glucosamine 6-phosphate <=> NH3 + beta-D-Fructose 6-phosphate
  unnamed reaction, rxn40734; EC 3.5.99.6; dG'0 1.2 +/- 0.0 kcal/mol (openTECR); MetaCyc GLUCOSAMINE-6-P-DEAMIN-RXN; Rhea 12172, 12173, 12174, 12175
H2O + 1-Aminocyclopropane-1-carboxylate <=> NH3 + 2-Oxobutyrate
  1-aminocyclopropane-1-carboxylate aminohydrolase (isomerizing), rxn00738; EC 3.5.99.7, 4.1.99.4-; KEGG R00997; MetaCyc 4.1.99.4-RXN; Rhea 16933, 16934, 16935, 16936; also called 1-Aminocyclopropane-1-carboxylate endolyase (deaminating); 1-aminocyclopropane-1-carboxylate deaminase; 1-aminocyclopropane-1-carboxylate endolyase (deaminating)
H2O + 1-Aminocyclopropane-1-carboxylate <=> NH3 + 2-Oxobutyrate
  4.1.99.4-RXN, rxn30589; EC 3.5.99.7, 4.1.99.4-; KEGG R00997; MetaCyc 4.1.99.4-RXN; Rhea 16933, 16934, 16935, 16936; also called 1-Aminocyclopropane-1-carboxylate endolyase (deaminating); 1-aminocyclopropane-1-carboxylate aminohydrolase (isomerizing); 1-aminocyclopropane-1-carboxylate deaminase; 1-aminocyclopropane-1-carboxylate endolyase (deaminating); obsolete duplicate of rxn00738, rxn33042, rxn35416, rxn35417
H2O + 1-Aminocyclopropane-1-carboxylate <=> NH3 + 2-Oxobutyrate
  1-aminocyclopropane-1-carboxylate deaminase, rxn33042; EC 3.5.99.7, 4.1.99.4-; KEGG R00997; MetaCyc 4.1.99.4-RXN; Rhea 16933, 16934, 16935, 16936; also called 1-Aminocyclopropane-1-carboxylate endolyase (deaminating); 1-aminocyclopropane-1-carboxylate aminohydrolase (isomerizing); 1-aminocyclopropane-1-carboxylate endolyase (deaminating); obsolete duplicate of rxn00738, rxn30589, rxn35416, rxn35417
H2O + 1-Aminocyclopropane-1-carboxylate <=> NH3 + 2-Oxobutyrate
  1-aminocyclopropane-1-carboxylate aminohydrolase (isomerizing), chloroplast, rxn35416; EC 3.5.99.7, 4.1.99.4-; KEGG R00997; MetaCyc 4.1.99.4-RXN; Rhea 16933, 16934, 16935, 16936; also called 1-Aminocyclopropane-1-carboxylate endolyase (deaminating); 1-aminocyclopropane-1-carboxylate aminohydrolase (isomerizing); 1-aminocyclopropane-1-carboxylate deaminase; 1-aminocyclopropane-1-carboxylate endolyase (deaminating); obsolete duplicate of rxn00738, rxn30589, rxn33042, rxn35417
H2O + 1-Aminocyclopropane-1-carboxylate <=> NH3 + 2-Oxobutyrate
  1-aminocyclopropane-1-carboxylate aminohydrolase (isomerizing), mitochondria, rxn35417; EC 3.5.99.7, 4.1.99.4-; KEGG R00997; MetaCyc 4.1.99.4-RXN; Rhea 16933, 16934, 16935, 16936; also called 1-Aminocyclopropane-1-carboxylate endolyase (deaminating); 1-aminocyclopropane-1-carboxylate aminohydrolase (isomerizing); 1-aminocyclopropane-1-carboxylate deaminase; 1-aminocyclopropane-1-carboxylate endolyase (deaminating); obsolete duplicate of rxn00738, rxn30589, rxn33042, rxn35416
NH3 + 5-Nitrosalicylate => H2O + H+ + 5-Nitroanthranilate
  5-nitroanthranilate aminohydrolase, rxn16504; EC 3.5.99.8; KEGG R09661; MetaCyc RXN-11730; Rhea 28166, 28167, 28168, 28169; also called 5-nitroanthranilate amidohydrolase; 5-nitroanthranilic acid aminohydrolase; 5NAA deaminase; naaA (gene name)
H2O + Azomycin <=> Nitrite + Imidazol-2-one
  2-nitroimidazole nitrohydrolase, rxn40027; EC 3.5.99.9; KEGG R10133; MetaCyc RXN-13558; Rhea 34271, 34272, 34273, 34274
NH3 + 2-Oxobutyrate => H2O + 2-iminobutanoate
  unnamed reaction, rxn43798; EC 3.5.99.10; MetaCyc RXN-15123; Rhea 39975, 39976, 39977, 39978
H2O + o-Aminomuconate => NH3 + (2Z,4E)-2-hydroxyhexa-2,4-dienedioate
  unnamed reaction, rxn43835; EC 3.5.99.11; dG'0 -2.8 +/- 0.6 kcal/mol (eQuilibrator); MetaCyc RXN-8845